ELSPBP1 (Homo sapiens): relations recorded in Comparative Toxicogenomics Database

ELSPBP1 is affected by atrazine [PMID 22378314]; benzo[a]pyrene [PMID 27901495]; cadmium atom [PMID 35301059]; tunicamycin [PMID 29453283].